Gut Microbiota in Adipose Tissue Dysfunction Induced Cardiovascular Disease: Role as a Metabolic Organ
Gut Microbiota in Adipose Tissue Dysfunction Induced Cardiovascular Disease: Role as a Metabolic Organ. Xinyu Yang, et al. Front Endocrinol (Lausanne). 2021;12:749125. PMC8450894, F2

Gut microbiota metabolites and the associated metabolic signaling pathway. TMAO, BAs, SCFAs, BCAAs are the metabolites that are produced by the gut microbiota. Conversely, LPS is a component of the cell wall of gut bacteria. All are capable of activating specific signaling pathways. TMAO, Trimethylamine Oxide; BAs, bile acids; SCFAs, short-chain fatty acids; BCAAs, Branched-Chain Amino Acids; LPS, Lipopolysaccharides.

Candidate Homo sapiens genes, from OCR of the figure and alias matching: BAS, TLR4, CD14
